A compound

Properties:
Formula: C48H78O18
Exact mass: 942.5188
Mol weight: 943.12

Reactions:
Soyasapogenol B <=> this compound (R06500)
UDP-L-rhamnose + Soyasaponin III <=> UDP + this compound (R09754, EC 2.4.1.273)

Classification:
Phytochemical compounds > Terpenoids > Triterpenoids (C30) > Dammarenes

Name of this compound: Soyasaponin I
KEGG compound C08983

Cross-references:
CAS: 51330-27-9
PubChem: 11175
ChEBI: 9211
KNApSAcK: C00003553
NIKKAJI: J21.686K
